PTH-(1-34) (rat)
Type: peptide

Targets:
1. PTH1 receptor [PTH1R] (agonist, full agonist; pIC50 7.1-7.2; human; PMID 10537121)
2. PTH2 receptor [PTH2R] (agonist, full agonist; pIC50 7.2-9.5; human; PMID 10537121, 10854439, 11602681)
3. PTH2 receptor [Pth2r] (agonist, full agonist; pIC50 6.8; rat; PMID 11602681)